Glycerol degradation via glycerol kinase pathway in Salmonella arizonae (strain ATCC BAA-731 / CDC346-86 / RSK2980)

Class: Polyol metabolism

Sub-pathway: sn-glycerol 3-phosphate from glycerol
Step 1 of 1: Glycerol kinase, gene glpK (SARI_03571), UniProt A9MI40, EC 2.7.1.30
  glycerol + ATP = sn-glycerol 3-phosphate + ADP + H(+) [RHEA:21644]
  Regulation: Activity of this regulatory enzyme is affected by several metabolites. Allosterically and non-competitively inhibited by fructose 1,6-bisphosphate (FBP) and unphosphorylated phosphocarrier protein EIIA-Glc (III-Glc), an integral component of the bacterial phosphotransferase (PTS) system.
  Evidence for the pathway: by sequence model

Sub-pathway: glycerone phosphate from sn-glycerol 3-phosphate (anaerobic route)
Step 1 of 1: Anaerobic glycerol-3-phosphate dehydrogenase subunit B, gene glpB (SARI_00607), UniProt A9MJD3, EC 1.1.5.3
  a quinone + sn-glycerol 3-phosphate = dihydroxyacetone phosphate + a quinol [RHEA:18977]
  Cofactors: FMN
  Function: Conversion of glycerol 3-phosphate to dihydroxyacetone. Uses fumarate or nitrate as electron acceptor.
  Evidence for the pathway: by sequence model
